# xylitol:oxygen oxidoreductase
KEGG reaction R07152

Equation
Xylitol + Oxygen <=> D-Xylose + Hydrogen peroxide

Compounds
Oxygen (C00007, O2)
Hydrogen peroxide (C00027, H2O2)
D-Xylose (C00181, C5H10O5)
Xylitol (C00379, C5H12O5)

Substrate-product pairs
D-Xylose / Xylitol (RC00133)
Oxygen / Hydrogen peroxide (RC02755)

Pathways
Pentose and glucuronate interconversions (map00040)
Metabolic pathways (map01100)

Enzymes
alditol oxidase (EC 1.1.3.41)

Orthologs
alditol oxidase (xyoA, aldO, K00594)

Cross-references
RHEA: 22311 25911
